Reaction: (GlcNAc)1(Man)1 (MNXM1106789) + D-mannose (MNXM1364107) = (GlcNAc)1(Man)2 (MNXM174069) + H2O (WATER)
Not balanced or not checked.

The same reaction in each source database:
- ModelSEED: H2O + (GlcNAc)1(Man)2 = D-Mannose + (GlcNAc)1(Man)1

Names: R_R08718_c

Source identifiers: ModelSEED rxn31549
MetaNetX MNXR179884
